A drug

Properties
- Type: Peptide Monoclonal antibody
- Sequence: (Heavy chain) QVQLVQSGAE VVKPGASVKI SCKASGYTFT GYFMNWVKQS PGQSLEWIGR IHPYDGDTFY NQKFQGKATL TVDKSSNTAH MELLSLTSED FAVYYCTRYD GSRAMDYWGQ GTTVTVSSAS TKGPSVFPLA PSSKSTSGGT AALGCLVKDY FPEPVTVSWN SGALTSGVHT FPAVLQSSGL YSLSSVVTVP SSSLGTQTYI CNVNHKPSNT KVDKKVEPKS CDKTHTCPPC PAPELLGGPS VFLFPPKPKD TLMISRTPEV TCVVVDVSHE DPEVKFNWYV DGVEVHNAKT KPREEQYNST YRVVSVLTVL HQDWLNGKEY KCKVSNKALP APIEKTISKA KGQPREPQVY TLPPSRDELT KNQVSLTCLV KGFYPSDIAV EWESNGQPEN NYKTTPPVLD SDGSFFLYSK LTVDKSRWQQ GNVFSCSVMH EALHNHYTQK SLSLSPG (Light chain) DIVLTQSPLS LAVSLGQPAI ISCKASQSVS FAGTSLMHWY HQKPGQQPRL LIYRASNLEA GVPDRFSGSG SKTDFTLTIS PVEAEDAATY YCQQSREYPY TFGGGTKLEI KRTVAAPSVF IFPPSDEQLK SGTASVVCLL NNFYPREAKV QWKVDNALQS GNSQESVTEQ DSKDSTYSLS STLTLSKADY EKHKVYACEV THQGLSSPVT KSFNRGEC (Disulfide bridge: H22-H96, H145-H201, H221-L218, H227-H'227, H230-H'230, H262-H322, H368-H426, H'22-H'96, H'145-H'201, H'221-L'218, H'262-H'322, H'368-H'426, L23-L92, L138-L198, L'23-L'92, L'138-L'198)

Efficacy
- Antineoplastic

Targets
- FOLR1

Name of this drug: Mirvetuximab (USAN/INN)
KEGG drug D10953

Classification
- Target-based classification of drugs > Transporters > Other transporters > Others > FOLR1

Comment
- Treatment of cancer

Cross-references
- CAS: 1453084-36-0
- PubChem: 350078326
